TRNA-queuosine biosynthesis in Geotalea uraniireducens (strain Rf4) (Geobacter uraniireducens)

Class: tRNA modification

Member: S-adenosylmethionine:tRNA ribosyltransferase-isomerase, gene queA (Gura_1715), UniProt A5GEQ5, EC 2.4.99.17
  7-aminomethyl-7-carbaguanosine(34) in tRNA + S-adenosyl-L-methionine = epoxyqueuosine(34) in tRNA + adenine + L-methionine + 2 H(+) [RHEA:32155]
  Location: Cytoplasm
  Evidence for the pathway: by sequence model
